# Fluoride
KEGG compound C00742
Also called: F-; Fluoride ion

[Properties]
  Formula: F
  Exact mass: 18.9984
  Mol weight: 19.00

[Reactions]
  S-Adenosyl-L-methionine + Fluoride <=> 5'-Deoxy-5'-fluoroadenosine + L-Methionine (R09637, EC 2.5.1.63)

[Cross-references]
  CAS: 7782-41-4
  PubChem: 4005
  ChEBI: 17051
  PDB-CCD: F[PDBj]
  J-GLOBAL: J95.197H
